Caffeine
Sus scrofa, Comparative Toxicogenomics Database, MeSH D002110

Caffeine results in increased activity of protein:
- RYR1 (PMID 11278295)

Caffeine results in increased activity of protein mutant form:
- RYR1 (PMID 11278295)

Interactions in context:
- Caffeine inhibits the reaction [deoxynivalenol results in increased phosphorylation of ATM protein] (PMID 38104654)
- Caffeine inhibits the reaction [deoxynivalenol results in decreased expression of CCNB1 protein] (PMID 38104654)
- Caffeine inhibits the reaction [deoxynivalenol results in decreased expression of CDC25C protein] (PMID 38104654)
- Caffeine inhibits the reaction [deoxynivalenol results in decreased expression of CDK1 protein] (PMID 38104654)
- Caffeine inhibits the reaction [deoxynivalenol results in increased phosphorylation of CHEK2 protein] (PMID 38104654)
- Caffeine promotes the reaction [Ryanodine binds to RYR1 protein] (PMID 11278295)
- Caffeine promotes the reaction [Ryanodine binds to RYR1 protein mutant form] (PMID 11278295)
- Dantrolene inhibits the reaction [Caffeine promotes the reaction [Ryanodine binds to RYR1 protein]] (PMID 11278295)
- Dantrolene inhibits the reaction [Caffeine promotes the reaction [Ryanodine binds to RYR1 protein mutant form]] (PMID 11278295)
- Dantrolene inhibits the reaction [Caffeine results in increased activity of RYR1 protein] (PMID 11278295)
- Dantrolene inhibits the reaction [Caffeine results in increased activity of RYR1 protein mutant form] (PMID 11278295)
